MNXR171539: reaction in the MetaNetX namespace

Reaction: 1-hexadecanoyl-sn-glycero-3-phosphocholine (MNXM1107742) = 1-hexadecanoyl-sn-glycero-2,3-cyclic phosphate (MNXM47756) + choline (MNXM90)
Mass and charge balanced.
Compounds:
- 1-hexadecanoyl-sn-glycero-3-phosphocholine (MNXM1107742; chebi:72998), C24H50NO7P, charge 0, SMILES CCCCCCCCCCCCCCCC(=O)OC[C@@H](O)COP(=O)([O-])OCC[N+](C)(C)C
- 1-hexadecanoyl-sn-glycero-2,3-cyclic phosphate (MNXM47756; chebi:143893), C19H36O6P, charge -1, SMILES CCCCCCCCCCCCCCCC(=O)OC[C@@H]1COP(=O)([O-])O1
- choline (MNXM90; chebi:15354), C5H14NO, charge 1, SMILES C[N+](C)(C)CCO

The same reaction in each source database:
- Rhea 60656: 1-hexadecanoyl-sn-glycero-3-phosphocholine = 1-hexadecanoyl-sn-glycero-2,3-cyclic phosphate + choline
